Nepn (MGI:MGI:1913900)
GO-CAM causal activity model. Organism: Mus musculus.

Annotated activities:
- Nepn acts causally upstream of or within negative regulation of transforming growth factor beta receptor signaling pathway [direct assay: PMID 16990280]
- Nepn acts causally upstream of or within negative regulation of transcription by RNA polymerase II [direct assay: PMID 16990280]
- Nepn acts causally upstream of or within extracellular matrix organization [direct assay: PMID 18757743]
Other statements:
- Nepn (located in extracellular matrix) [direct assay: PMID 18757743]
- Nepn (located in extracellular region) [direct assay: PMID 16990280]
- Nepn (located in interstitial matrix (part of periosteum)) [direct assay: PMID 18757743]